EIF4EBP2: innate immunity interactions
Curated in InnateDB. Organism: Homo sapiens.

EIF4E interacts with EIF4EBP2 (physical association). two hybrid pooling approach, PMID 16189514; far western blotting, PMID 15153109; classical fluorescence spectroscopy, PMID 16271312; surface plasmon resonance, PMID 16271312; surface plasmon resonance, PMID 17316564
EIF4EBP2 interacts with ELAVL1 (physical association; EIF4EBP2 rna). anti bait coimmunoprecipitation, epithelial cell, cervical cancer cell line, PMID 19322201
EIF4EBP2 interacts with Eif4e2 (physical association). far western blotting, PMID 15153109